MNXR201960: reaction in the MetaNetX namespace

Reaction: PMF (MNXM01) [side 1] + 3'-AMP (MNXM1102173) [side 2] + ADP (MNXM40333) [side 1] = PMF (MNXM01) [side 2] + 3'-AMP (MNXM1102173) [side 1] + ADP (MNXM40333) [side 2]
Mass and charge balanced. Transport between compartments.
Compounds:
- PMF (MNXM01; mnx:PMF), H, charge 1, SMILES [H+]
- 3'-AMP (MNXM1102173; chebi:60880), C10H12N5O7P, charge -2, SMILES NC1=NC=NC2=C1N=CN2[C@@H]1O[C@H](CO)[C@@H](OP(=O)([O-])[O-])[C@H]1O
- ADP (MNXM40333; chebi:456216), C10H12N5O10P2, charge -3, SMILES NC1=NC=NC2=C1N=CN2[C@@H]1O[C@H](COP(=O)([O-])OP(=O)([O-])[O-])[C@@H](O)[C@H]1O

The same reaction in each source database:
- Rhea 73679: 3'-AMP(in) + ADP(out) + H(+)(out) = 3'-AMP(out) + ADP(in) + H(+)(in)
